Caption: Kaposi sarcoma-associated herpesvirus vGPCR broadly activates PI3K and MAPK pathways, leading to increased production of cytokines and growth factors, with a concurrent increase in cell proliferation, and inhibition of apoptotic pathways. Orange circles denote phosphorylation.
Paper: AKTivation of PI3K/AKT/mTOR signaling pathway by KSHV. Aadra P. Bhatt, et al. Front Immunol. 2012;3:401. PMC3539662, F2
Pathway figure: Kaposi sarcoma-associated herpesvirus vGPCR broadly activates PI3K and MAPK pathways, leading to increased production of cytokines and growth factors, with a concurrent increase in cell proliferation, and inhibition of apoptotic pathways
